L-lysine degradation via saccharopine pathway in Staphylococcus aureus (strain MSSA476)

Class: Amino-acid degradation

Sub-pathway: glutaryl-CoA from L-lysine
Step 6 of 6: Dihydrolipoyllysine-residue succinyltransferase component of 2-oxoglutarate dehydrogenase complex, gene odhB (SAS1355), UniProt Q6G9E9, EC 2.3.1.61
  N(6)-[(R)-dihydrolipoyl]-L-lysyl-[protein] + succinyl-CoA = N(6)-[(R)-S(8)-succinyldihydrolipoyl]-L-lysyl-[protein] + CoA [RHEA:15213]
  Cofactors: (R)-lipoate
  Function: E2 component of the 2-oxoglutarate dehydrogenase (OGDH) complex which catalyzes the second step in the conversion of 2-oxoglutarate to succinyl-CoA and CO(2).
